# NCS1
Organism: Homo sapiens

Complexes listed under this subunit:
1. NCS1 x2 [PDB; PDB:4guk, PDB:6qi4, PDB:1g8i]